ATP5B: innate immunity interactions
Curated in InnateDB. Organism: Homo sapiens.

ADRB2 interacts with ATP5B (physical association). affinity chromatography technology, epithelial cell, embryonic kidney cell line, PMID 23798571
ATP5A1 interacts with ATP5B (physical association). two hybrid, PMID 25416956
ATP5B interacts with TIA1 (transcriptional regulation; ATP5B rna). coimmunoprecipitation, epithelial cell, cervical cancer cell line, PMID 16890199
ATP5B interacts with TIAL1 (transcriptional regulation; TIAL1 rna, ATP5B rna). coimmunoprecipitation, epithelial cell, cervical cancer cell line, PMID 16890199
ATPAF2 interacts with ATP5B (physical association). two hybrid, PMID 25416956
BMI1 interacts with ATP5B (physical association). coimmunoprecipitation, epithelial cell, prostate gland, PMID 24457600; affinity chromatography technology, PMID 24457600
CDK2 interacts with ATP5B (physical association). coimmunoprecipitation, embryonic stem cell line, PMID 21319273; affinity chromatography technology, PMID 21319273
ELAVL1 interacts with ATP5B (transcriptional regulation; ATP5B rna). coimmunoprecipitation, epithelial cell, cervical cancer cell line, PMID 16890199
EZH2 interacts with ATP5B (physical association). anti bait coimmunoprecipitation, epithelial cell, prostate gland, PMID 24457600; affinity chromatography technology, PMID 24457600
IL7R interacts with ATP5B (physical association). anti bait coimmunoprecipitation, CD4-positive helper T cell, PMID 20167604
ISG15 physically interacts with ATP5B (physical interaction). coimmunoprecipitation, epithelial cell, cervical cancer cell line, PMID 16009940
RNF2 interacts with ATP5B (physical association). anti bait coimmunoprecipitation, epithelial cell, prostate gland, PMID 24457600; affinity chromatography technology, PMID 24457600
SUZ12 interacts with ATP5B (physical association). anti bait coimmunoprecipitation, epithelial cell, prostate gland, PMID 24457600; affinity chromatography technology, PMID 24457600
YWHAE interacts with ATP5B (physical association). anti tag coimmunoprecipitation, epithelial cell, embryonic kidney cell line, PMID 20462248; affinity chromatography technology, PMID 20462248